Organism: Homo sapiens
Location: Membrane; Multi-pass membrane protein
General function: Involved in neurotransmitter:sodium symporter activity
Specific function: Amine transporter. Terminates the action of dopamine by its high affinity sodium-dependent reuptake into presynaptic terminals.
Domains: SNF (PF00209)

Associated metabolites
Sodium; Bupropion; Dopamine (PMID 17301410); Amphetamine (PMID 15602501, 15661631, 15764732, 15795321, 15950014, 15728379); Phentermine (PMID 17459426, 19928382); Benzatropine (PMID 11349389, 16460947, 11395483, 11277529, 10230713, 11728190); Methylphenidate (PMID 10025684, 10037500, 10199939, 10403500, 10414438, 11752352, 9537821, 15303308, 18698001); Duloxetine (PMID 17139284, 17016423, 19480470, 18973814, 16199241); Mazindol (PMID 10082805, 10823899, 10980236, 11248372, 11719704, 9537821, 12213055, 12213053); Procaine (PMID 10685879, 16206183, 16956595); Trimipramine (PMID 9537821); Modafinil (PMID 15537337, 16885432, 14658934, 17477916, 11222668); Phenmetrazine (PMID 17139284, 17016423, 12106802, 17017961); Benzphetamine (PMID 15955613, 15728379); Cocaine (PMID 8797532, 12672245, 10420171, 15351386, 9537821); Diethylpropion (PMID 11131159, 19897080); Sibutramine (PMID 19475780, 15382615, 10929704, 15111248, 11152984, 10974319); Diphenylpyraline (PMID 15627433); Nefazodone (PMID 9537821); Chloroprocaine (PMID 11605081, 7768269, 10078990, 11255924); Lisdexamfetamine (PMID 20091113); Fencamfamine (PMID 6136281, 16478825); Dextroamphetamine (PMID 16122767, 7869099, 19244097); Methamphetamine (PMID 19897077, 15602501, 15661631, 15764732, 15795321, 15950014, 15728379, 17209801); Dexmethylphenidate (PMID 18480678, 9181638, 11862378, 10025684, 10037500, 10199939, 10403500, 10414438, 11752352, 9537821, 15303308, 18698001)

Pathways
3-Methylthiofentanyl Action Pathway (SMP00679); Alcoholism (map05034); Alfentanil Action Pathway (SMP00413); Alvimopan Action Pathway (SMP00685); Amphetamine addiction (map05031); Anileridine Action Pathway (SMP00674); Benzocaine Action Pathway (SMP00392); Bupivacaine Action Pathway (SMP00393); Buprenorphine Action Pathway (SMP00684); Carfentanil Action Pathway (SMP00414); Chloroprocaine Action Pathway (SMP00394); Citalopram Action Pathway (SMP00424); Cocaine Action Pathway (SMP00395); Cocaine addiction (map05030); Codeine Action Pathway (SMP00405); Desipramine Action Pathway (SMP00423); Dezocine Action Pathway (SMP00676); Dibucaine Action Pathway (SMP00396); Dihydromorphine Action Pathway (SMP00689); Dimethylthiambutene Action Pathway (SMP00680); Diphenoxylate Action Pathway (SMP00675); Dopaminergic synapse (map04728); Escitalopram Action Pathway (SMP00425); Ethylmorphine Action Pathway (SMP00681); Fentanyl Action Pathway (SMP00415); Fluoxetine Action Pathway (SMP00426); Heroin Action Pathway (SMP00407); Hydrocodone Action Pathway (SMP00411); Hydromorphone Action Pathway (SMP00410); Imipramine Action Pathway (SMP00422); Ketobemidone  Action Pathway (SMP00690); Levallorphan Action Pathway (SMP00683); Levobupivacaine Action Pathway (SMP00397); Levomethadyl Acetate Action Action Pathway (SMP00677); Levorphanol Action Pathway (SMP00673); Lidocaine (Local Anaesthetic) Action Pathway (SMP00398); Mepivacaine Action Pathway (SMP00399); Methadone Action Pathway (SMP00408); Methadyl Acetate Action Pathway (SMP00678); Morphine Action Pathway (SMP00406); Nalbuphine Action Pathway (SMP00691); Naloxone Action Pathway (SMP00688); Naltrexone Action Pathway (SMP00687); Nicotine Action Pathway (SMP00431); Oxybuprocaine Action Pathway (SMP00400); Oxycodone Action Pathway (SMP00409); Oxymorphone Action Pathway (SMP00412); Parkinson disease (map05012); Pentazocine Action Pathway (SMP00686); Prilocaine Action Pathway (SMP00401); Procaine Action Pathway (SMP00402); Proparacaine Action Pathway (SMP00403); Propoxyphene Action Pathway (SMP00672); Remifentanil Action Pathway (SMP00416); Ropivacaine Action Pathway (SMP00404); Sufentanil Action Pathway (SMP00417); Tramadol Action Action Pathway (SMP00671)

Gene Ontology
Biological process: response to cocaine; response to drug; cell death; neurotransmitter biosynthetic process; aging; sensory perception of smell; locomotory behavior; response to cAMP; dopamine catabolic process; lactation; response to ethanol; positive regulation of multicellular organism growth; response to iron ion; dopamine biosynthetic process; response to nicotine; regulation of dopamine metabolic process; prepulse inhibition; adenohypophysis development; dopamine transport
Cellular component: neuronal cell body; integral to plasma membrane; integral to membrane; cytoplasm; plasma membrane; axon
Component: cell part; integral to plasma membrane; integral to membrane; intrinsic to membrane; membrane part; membrane
Function: transporter activity; transmembrane transporter activity; neurotransmitter:sodium symporter activity; dopamine:sodium symporter activity; neurotransmitter transporter activity
Molecular function: dopamine:sodium symporter activity; dopamine transmembrane transporter activity; dopamine binding; drug binding
Process: neurotransmitter transport; establishment of localization; transport

References
PMID 16959974, PMID 10391209, PMID 11343649, PMID 1359373, PMID 1406597, PMID 8302271, PMID 9300814, PMID 10889531, PMID 11304827, PMID 7637582, PMID 1353885, PMID 12177201

Protein: Sodium-dependent dopamine transporter (gene SLC6A3, UniProt Q01959, HMDBP02547, locus 5p15.3); also called DA transporter, DAT, Solute carrier family 6 member 3